# wnt
Organism: Homo sapiens
Source: HGNC, functional category of intercellular communication
Parent category: ligand

Members (19):
WNT1, WNT10A, WNT10B, WNT11, WNT16, WNT2, WNT2B, WNT3, WNT3A, WNT4, WNT5A, WNT5B, WNT6, WNT7A, WNT7B, WNT8A, WNT8B, WNT9A, WNT9B